Possible Homo sapiens genes, matched automatically to the figure's text: ATM, BRCA1, RNF8, HORMAD1

Caption: Scheme depicting role of HORMAD1 in DSB signaling and repair. Our immunofluorescence microscopy analyses (Fig. ) show that formation of CtIP, RAD51 and RPA p34-containing IRIF is reduced in HORMAD1-depleted cancer cells (whereas 53BP1 and p95/NBS1 foci remain intact in the absence of HORMAD1). We infer that HORMAD1 contributes to HR pathway activation at (or prior to) the CtIP-mediated resection step, but does not affect the proximal stages of DSB signaling. HORMAD1-depletion leads to attenuation of DR-GFP/HR reporter activity (Fig. ), prolonged IR-induced ATM signaling (Fig. ), and radiosensitivity (Fig. ), further demonstrating that HORMAD1 promotes the HR pathway.
Paper: The Cancer/Testes (CT) Antigen HORMAD1 promotes Homologous Recombinational DNA Repair and Radioresistance in Lung adenocarcinoma cells. Yanzhe Gao, et al. Sci Rep. 2018;8:15304. PMC6192992, F6
Pathway figure: Scheme depicting role of HORMAD1 in DSB signaling and repair
